S-methyl-5-thio-α-D-ribose 1-phosphate degradation

Organism: Arabidopsis thaliana
Source: AraCyc 15.0

Identifier: PWY-4361
Pathway class: S-methyl-5-thio-α-D-ribose 1-phosphate degradation
Part of: L-methionine salvage cycle II (plants)
Linked pathways: S-methyl-5-thio-α-D-ribose 1-phosphate -> S-methyl-5'-thioadenosine degradation II -> S-methyl-5'-thioadenosine degradation I; L-methionine -> S-adenosyl-L-methionine biosynthesis; 1,2-dihydroxy-5-(methylthio)pent-1-en-3-one -> 3-methylthiopropanoate biosynthesis
Evidence: experimental
References: PMID 19946895

Summary:
General Background

The biosynthesis of several important metabolites involves the consumption of L-methionine through the utilization of S-adenosyl-L-methionine (SAM), in a reaction that releases S-methyl-5'-thioadenosine (MTA). These metabilites include polyamines (see spermine biosynthesis, spermidine biosynthesis I and aminopropylcadaverine biosynthesis), ethene (see ethylene biosynthesis I (plants)), and bacterial auto-inducers (see autoinducer AI-1 biosynthesis).

MTA is a strong inhibitor of polyamine biosynthesis and transmethylation reactions, and its concentration is tightly regulated through the methionine salvage cycle, where MTA is recycled through a series of reactions back to L-methionine.

The methionine salvage pathway is present with some variations in all types of organisms [PMID 19946895]. It has been partially characterized from a number of organisms, including bacteria [PMID 8227039, 7852397, 8694776, 9880484, 11371200], plants, yeast [PMID 3906034], protozoal parasites [PMID 8585735, 11443076] and rat [PMID 7007366, 7068632, 7852397]. The pathway was best studied in the Gram-negative bacterium Klebsiella pneumoniae.

While most of the pathway is conserved among all organisms, several variants exist that differ in the initial steps of the pathway, between S-methyl-5'-thioadenosine (MTA) and 5-methylthioribulose 1-phosphate (MTRP). These variants, describing bacteria and plants, higher eukaryotes, and protozoa, are described by several pathways under S-methyl-5'-thioadenosine Degradation. This metabolic differences in the early steps of the methionine salvage pathway are being exploited for developing new drugs targeted against pathogenic microorganisms that utilize the MTA nucleosidase-MTR kinase pathway [PMID 2854458, 2153115, 1929327].

About This Pathway

This pathway describes the conserved part of the methionine salvage cycle, starting with S-methyl-5-thio-α-D-ribose 1-phosphate. In 6 steps, comprising an isomerase, a dehydratase, an enolase, a phosphatase, an oxygenase, and a transaminase, S-methyl-5-thio-α-D-ribose 1-phosphate is converted to L-methionine [PMID 19946895]. The last enzyme, a glutamine-dependent transaminase, produces the byproduct 2-oxoglutaramate, which is believed to be toxic. Thus an additional enzyme, an ω-amidase that converts the latter to 2-oxoglutarate, is also considered a part of the pathway [PMID 24837359].

A few notes of interest about the enzymes of this pathway

At least in some strains, such as Bacillus subtilis, EC 5.3.2.5, 2,3-diketo-5-methylthiopentyl-1-phosphate enolase, is a member of the RubisCO protein family [PMID 17352497].

The reaction catalyzed by EC 1.13.11.54, acireductone dioxygenase [iron(II)-requiring], can occur non-enzymatically in the presence of air [PMID 7852397]. It is yet unknown whether the non-enzymatic reaction occurs in vivo [PMID 7852397].

If the enzyme that usually catalyzes EC 1.13.11.54, acireductone dioxygenase [iron(II)-requiring] binds a Ni2+ instead of Fe2+, it catalyzes a different reaction (EC 1.13.11.53, acireductone dioxygenase (Ni2+-requiring)), forming a shunt of the methionine salvage pathway (see 3-methylthiopropanoate biosynthesis) [PMID 11371200, 9880484, 7852397]. The purpose of this off-pathway reaction is yet unknown; it may, however, provide a mechanism for regulating L-methionine levels in vivo [PMID 11371200].

In some organisms the reactions catalyzed by EC 5.3.2.5, 2,3-diketo-5-methylthiopentyl-1-phosphate enolase and EC 3.1.3.87, 2-hydroxy-3-keto-5-methylthiopentenyl-1-phosphate phosphatase are catalyzed by a single enzyme, EC 3.1.3.77, acireductone synthase (MtnC).

Reactions in order:
1. S-methyl-5-thio-α-D-ribose 1-phosphate => 5-methylthioribulose 1-phosphate (EC 5.3.1.23; 5.3.1.23-RXN)
   enzyme: 5-methylthioribose-1-phosphate isomerase, encoded by AT2G05830.1; evidence: computational, experimental, PMID 21540433
   enzyme: 5-methylthioribose-1-phosphate isomerase, encoded by AT2G05830.1; evidence: computational
2. 5-methylthioribulose 1-phosphate => 5-(methylthio)-2,3-dioxopentyl 1-phosphate + H2O (EC 4.2.1.109; R145-RXN)
   enzyme: 5-methylthioribulose-1-phosphate dehydratase, encoded by AT5G53850; evidence: experimental, PMID 21540433
   enzyme: methylthioribulose-1-phosphate dehydratase, encoded by AT5G53850.5; evidence: computational
3. 5-(methylthio)-2,3-dioxopentyl 1-phosphate => H+ + 2-hydroxy-5-(methylthio)-3-oxopent-1-enyl 1-phosphate (EC 5.3.2.5; R82-RXN)
   enzyme: 2,3-diketo-5-methylthio-1-phosphopentane enolase, encoded by AT5G53850.5; evidence: computational
   enzyme: 2,3-diketo-5-methylthio-1-phosphopentane enolase, encoded by AT5G53850; evidence: experimental, PMID 21540433
4. 2-hydroxy-5-(methylthio)-3-oxopent-1-enyl 1-phosphate + H2O => 1,2-dihydroxy-5-(methylthio)pent-1-en-3-one + phosphate (EC 3.1.3.87; R83-RXN)
   enzyme: 2-hydroxy-3-keto-5-methylthiopentenyl-1- phosphate phosphatase, encoded by AT5G53850.5; evidence: computational
   enzyme: 2-hydroxy-3-keto-5-methylthio-phosphopentene phosphatase, encoded by AT5G53850; evidence: experimental, PMID 21540433
5. 1,2-dihydroxy-5-(methylthio)pent-1-en-3-one + oxygen => H+ + 4-(methylthio)-2-oxobutanoate + formate (EC 1.13.11.54; R147-RXN; spontaneous)
   enzyme: acireductone dioxygenase [iron(II)-requiring], encoded by AT4G14710.5, AT4G14716.1, AT5G43850.1; evidence: computational
   enzyme: 1,2-dihydroxy-5-(methylthio)pent-1-en-3-one:oxygen oxidoreductase (formate-forming), encoded by AT2G26400.2; evidence: computational
6. 4-(methylthio)-2-oxobutanoate + L-glutamine <=> L-methionine + 2-oxoglutaramate (EC 2.6.1; RXN-15650)
   enzyme: transaminase, encoded by AT1G77670.1; evidence: computational
7. 2-oxoglutaramate + H2O => 2-oxoglutarate + ammonium (EC 3.5.1.111; RXN-13072)
   no enzyme is linked to this step in the database

Genes (11): AT2G05830, AT5G53850, ATARD2, ARD3, ARD1, ARD4, AT1G77670, BCAT3, AT1G50110, BCAT7, BCAT4
